Organism: Coxiella burnetii (strain RSA 331 / Henzerling II)

Sub-pathway: glycine from L-serine
Step 1 of 1: Serine hydroxymethyltransferase, gene glyA (COXBURSA331_A1580), UniProt A9N8T8, EC 2.1.2.1
  (6R)-5,10-methylene-5,6,7,8-tetrahydrofolate + glycine + H2O = (6S)-5,6,7,8-tetrahydrofolate + L-serine [RHEA:15481]
  Cofactors: pyridoxal 5'-phosphate
  Location: Cytoplasm
  Evidence for the pathway: by sequence model

Pathway: glycine biosynthesis (amino-acid biosynthesis) in Coxiella burnetii (strain RSA 331 / Henzerling II).
